Heme transporter HRG1 (gene SLC48A1, UniProt Q6P1K1, HMDBP08657, locus 12q13.11); also called HRG-1, Heme-responsive gene 1 protein homolog, Solute carrier family 48 member 1, hHRG-1

Organism: Homo sapiens
Location: Endosome membrane; Lysosome membrane; Multi-pass membrane protein; Multi-pass membrane protein
General function: Involved in transport
Specific function: Heme transporter that regulates intracellular heme availability through the endosomal or lysosomal compartment.

Associated metabolites
Heme

Gene Ontology
Cellular component: lysosomal membrane; endosome membrane; integral to membrane
Molecular function: heme transporter activity

References
PMID 14702039, PMID 15489334, PMID 18418376